# Phosphoribosylformylglycinamidine cyclo-ligase (gene PURM, UniProt Q8G595, HMDBP13450); also called AIR synthase, AIRS, Phosphoribosyl-aminoimidazole synthetase

Organism: Bifidobacterium longum NCC2705
EC: 6.3.3.1
Domains: AIRS (PF00586), AIRS_C (PF02769)

## Associated metabolites
Acetamidine

## Pathways
Biosynthesis of secondary metabolites (map01110); IMP biosynthesis via de novo pathway; Purine metabolism (map00230)

## Gene Ontology
Biological process: 'de novo' IMP biosynthetic process
Cellular component: cytoplasm
Molecular function: ATP binding; phosphoribosylformylglycinamidine cyclo-ligase activity

## References
PMID 12381787